Fatty acid activation in Homo sapiens
Subsystem of Bordbar2011_TissueSpecific-Hepatocyte_MetabolicNetwork (BioModels MODEL1111070001), a genome-scale metabolic model of Homo sapiens. It holds 5 reactions and 11 genes.

1. fatty acid synthase (n-C10:0) (FAS100), EC 2.3.1.85
   3 H+ + Malonyl-CoA + 2 Nicotinamide adenine dinucleotide phosphate - reduced + octanoate => CO2 + Coenzyme A + Decanoate + H2O + 2 Nicotinamide adenine dinucleotide phosphate  (cytoplasm)
   Genes: NM_004104.4

2. fatty acid synthase (C15:0), cytosol (FAS150)
   17 H+ + 6 Malonyl-CoA + 12 Nicotinamide adenine dinucleotide phosphate - reduced + Propanoyl-CoA (C3:0CoA) => 6 CO2 + 7 Coenzyme A + 5 H2O + 12 Nicotinamide adenine dinucleotide phosphate + pentadecanoate (C15:0)  (cytoplasm)
   Genes: NM_004104.4

3. fatty acid synthase (C17:0), cytosol (FAS170)
   3 H+ + Malonyl-CoA + 2 Nicotinamide adenine dinucleotide phosphate - reduced + pentadecanoate (C15:0) => CO2 + Coenzyme A + H2O + heptadecanoate (C17:0) + 2 Nicotinamide adenine dinucleotide phosphate  (cytoplasm)
   Genes: NM_004104.4

4. fatty acid synthase (n-C20:0) (FAS200)
   3 H+ + Malonyl-CoA + 2 Nicotinamide adenine dinucleotide phosphate - reduced + octadecanoate (n-C18:0) => CO2 + Coenzyme A + Eicosanoate (n-C20:0) + H2O + 2 Nicotinamide adenine dinucleotide phosphate  (cytoplasm)
   Genes: NM_004104.4

5. fatty-acid--CoA ligase (eicosanoate, C20:0) (FACOAL200)
   ATP + Coenzyme A + Eicosanoate (n-C20:0) <=> AMP + Eicosanoyl-CoA (n-C20:0CoA) + Diphosphate  (cytoplasm)
   Genes: NM_004458.1 or NM_203380.1 or NM_015256.2 or NM_203372.1 or NM_203379.1 or NM_001009185.1 or NM_004457.3 or NM_022977.1 or NM_016234.3 or NM_001995.2